Fatty-Acids (cpd27058) in ModelSEED biochemistry

formula CHO2R, charge 0; SMILES *C(=O)O

MetaCyc Fatty-Acids

Formed in:
- H2O + 1,2-Diacyl-sn-glycerol <=> CPD-504 + Fatty-Acids (rxn17773)
- H2O + CPD-504 <=> Glycerol + Fatty-Acids (rxn17774, EC 3.1.1.23)
- 3-ACYLOXYACYL-GROUP-OF-BACTERIAL-TOXIN <=> 3-HYDROXYACYL-GROUP-OF-BACTERIAL-TOXIN + Fatty-Acids (rxn17783, EC 3.1.1.77)
- H2O + H+ + Glycosphingolipids <=> Fatty-Acids + Lyso-Glycosphingolipids (rxn18165, EC 3.5.1.69)
- Acetate + Saturated-Fatty-Acyl-CoA <=> Acetyl-CoA + Fatty-Acids (rxn19023, EC 2.8.3.8)
- H2O + O-Acyl-L-Carnitines <=> Carnitine + Fatty-Acids (rxn19055, EC 3.1.1.28)
- H2O + Lecithin <=> 2-Acylglycero-Phosphocholines + Fatty-Acids (rxn20584, EC 3.1.1.32)
- H2O + Lecithin <=> 2-Lysophosphatidylcholines + Fatty-Acids (rxn20588, EC 3.1.1.4)
- H2O + H+ + Ceramides <=> Fatty-Acids + Sphingoids (rxn21740, EC 3.5.1.23)
- H2O + Sphingomyelins <=> Sphingosyl-phosphocholine + Fatty-Acids (rxn22785, EC 3.5.1.109)
- H2O + H+ + Glucosyl-Cermaides <=> D-Glucosylsphingosine + Fatty-Acids (rxn22786, EC 3.5.1.109)
- H2O + 1-3-Diacylglycerols <=> Fatty-Acids + Monoacylglycerols (rxn22901, EC 3.1.1.-)
- H2O + 1,2-Diacyl-sn-glycerol <=> Fatty-Acids + Monoacylglycerols (rxn22902, EC 3.1.1.-)
- H2O + CPD-409 <=> Glycerol + Fatty-Acids (rxn22905, EC 3.1.1.-)
- H2O + 2-Acylglycero-Phosphocholines <=> Lecithin + Fatty-Acids (rxn22906, EC 3.1.1.-)
- H2O + All-trans-Retinyl-Esters <=> 11-cis-Retinol + Fatty-Acids (rxn22992, EC 3.1.1.64)
- H2O + 11-Cis-Retinyl-Esters <=> 11-cis-Retinol + Fatty-Acids (rxn23005, EC 3.1.1.63)
- H2O + All-trans-Retinyl-Esters <=> 13-cis-Retinol + Fatty-Acids (rxn23013, EC 3.1.1.90)
- H2O + Diacylglycerides <=> CPD-409 + Fatty-Acids (rxn23711, EC 3.1.1.-)
- H2O + NAD + Fatty-Aldehydes <=> NADH + H+ + Fatty-Acids (rxn23892, EC 1.2.1.3)
- H2O + Acyl-[acyl-carrier protein] <=> ACP + Fatty-Acids (rxn24506, EC 3.1.2.14)
- H2O + L-1-PHOSPHATIDYL-ETHANOLAMINE <=> 2-LYSOPHOSPHATIDYLETHANOLAMINES + Fatty-Acids (rxn26450, EC 3.1.1.4)
- H2O + L-1-PHOSPHATIDYL-ETHANOLAMINE <=> 2-ACYL-GPE + Fatty-Acids (rxn26466, EC 3.1.1.32)
- H2O + Steryl-Esters <=> Fatty-Acids + Sterols (rxn27219, EC 3.1.1.13)
- H2O + H+ + Ceramide <=> Sphingoid + Fatty-Acids (rxn40731, EC 3.5.1.23)
- H2O + 3-ACYLOXYACYL-GROUP-OF-BACTERIAL-TOXIN <=> H+ + 3-HYDROXYACYL-GROUP-OF-BACTERIAL-TOXIN + Fatty-Acids (rxn40930, EC 3.1.1.77)
- H2O + All-trans-Retinyl-Esters <=> Retinol + Fatty-Acids (rxn41148)
- H2O + H+ + Glucocerebroside <=> D-Glucosylsphingosine + Fatty-Acids (rxn41368, EC 3.5.1.109)
- H2O + PLASMENYLCHOLINE <=> 1-Alkenylglycerophosphocholine + Fatty-Acids (rxn41459, EC 3.1.1.4)
- H2O + Diacylglycerides <=> H+ + Fatty-Acids + Monoacylglycerols (rxn42039, EC 3.1.1.79)
- H2O + Triglyceride <=> H+ + Diacylglycerides + Fatty-Acids (rxn42930)
- H2O + Glycosphingolipids <=> Fatty-Acids (rxn43112, EC 3.5.1.69)
- H2O + Triglyceride <=> 1,2-Diacyl-sn-glycerol + Fatty-Acids (rxn43753)
- H2O + Dietary-retinyl-esters <=> Retinol + Fatty-Acids (rxn43857)
- H2O + 1,3-Diacylglycerol <=> Fatty-Acids + Monoacylglycerols (rxn44196)
- H2O + 1,2-Diacyl-sn-glycerol <=> CPD-409 + Fatty-Acids (rxn45336, EC 3.1.1.34)
- H2O + H+ + Sphingomyelin <=> Sphingosyl-phosphocholine + Fatty-Acids (rxn46404)
- H2O + 1,2-Diacyl-sn-glycerol <=> Fatty-Acids + 1-Acyl-sn-glycerols (rxn47001)
- H2O + Alkyl-enyl-acyl-gly-P-EtOH-amines <=> 1-Alkenylglycerophosphoethanolamines + Fatty-Acids (rxn47356)
- H2O + Monoacylglycerols <=> H+ + Glycerol + Fatty-Acids (rxn47578)
- H2O + Triacylglycerols <=> 1,2-Diacyl-sn-glycerol + Fatty-Acids (rxn48233)
- H2O + N-Acylphosphatidylethanolamines <=> Fatty-Acids + an N-acyl-2-lysophosphatidylethanolamine (rxn57043)
- H2O + L-PHOSPHATIDATE <=> 2-Acyl-sn-glycerol-3-phosphates + Fatty-Acids (rxn57052)
- H2O + an N-arachidonoyl-2-lysophosphatidylethanolamine <=> Fatty-Acids + N-(5Z,8Z,11Z,14Z-eicosatetraenoyl)-sn-glycero-3-phosphoethanolamine (rxn57198)
- H2O + L-1-phosphatidyl-inositols <=> Fatty-Acids + a 2-acyl-sn-glycero-3-phospho-D-myo-inositol (rxn57216)
- H2O + an N-(arachidonoyl)ethanolamine plasmalogen <=> Fatty-Acids + a 2-lyso-(N-arachidonoyl)ethanolamine plasmalogen (rxn57415)
- H2O + a fatty acyl-[acyl-carrier protein] <=> H+ + ACP + Fatty-Acids (rxn57900)
- H2O + a 1-acyl-2-(5Z,8Z,11Z,14Z)-eicosatetraenoyl-sn-glycero-3-phosphate <=> Fatty-Acids + 2-(5Z,8Z,11Z,14Z-eicosatetraenoyl)-sn-glycero-3-phosphate (rxn57950)
- H2O + an N-acyl-1-lysophosphatidylethanolamine <=> Fatty-Acids + N-acyl-sn-glycero-3-phosphoethanolamine (rxn58411)
- H2O + an N-arachidonoyl-phosphatidylethanolamine <=> Fatty-Acids + an N-arachidonoyl-2-lysophosphatidylethanolamine (rxn58427)
- H2O + Triacylglycerols <=> H+ + Diacylglycerides + Fatty-Acids (rxn58558)
- H2O + N-Acylphosphatidylethanolamines <=> Fatty-Acids + an N-acyl-1-lysophosphatidylethanolamine (rxn58785)
- H2O + L-1-PHOSPHATIDYL-SERINE <=> Fatty-Acids + a 2-acyl-sn-glycero-3-phospho-L-serine (rxn58804)
- H2O + a 1-acyl-2-arachidonoyl-sn-glycero-3-phospho-D-myo-inositol 4,5-bisphosphate <=> Fatty-Acids + 2-arachidonoyl-sn-glycero-3-phospho-D-myo-inositol 4,5-bisphosphate (rxn59132)
- H2O + an N-arachidonoyl-phosphatidylethanolamine <=> Fatty-Acids + an N-arachidonoyl-1-lysophosphatidylethanolamine (rxn59844)
- H2O + L-1-PHOSPHATIDYL-SERINE <=> Fatty-Acids + a 1-acyl-sn-glycero-3-phospho-L-serine (rxn59851)
- H2O + an 1-acyl-2-arachidonoyl-sn-glycerol <=> 2-Arachidonoylglycerol + Fatty-Acids (rxn60010)
- H2O + an N-acyl-2-lysophosphatidylethanolamine <=> Fatty-Acids + N-acyl-sn-glycero-3-phosphoethanolamine (rxn60149)
- O2 + (R)-2-Hydroxyacid <=> H2O + CO2 + Fatty-Acids (rxn60441)
- H2O + an N-(acyl)ethanolamine plasmalogen <=> Fatty-Acids + a 2-lyso-(N-acyl)ethanolamine plasmalogen (rxn60468)
- H2O + 1-Acyl-sn-glycerols <=> Glycerol + Fatty-Acids (rxn60612)
- H2O + an N-arachidonoyl-1-lysophosphatidylethanolamine <=> Fatty-Acids + N-(5Z,8Z,11Z,14Z-eicosatetraenoyl)-sn-glycero-3-phosphoethanolamine (rxn60614)
- H2O + a 1-acyl-sn-glycero-3-phospho-L-serine <=> Glycerophosphoserine + Fatty-Acids (rxn60622)
Consumed in:
- S-Adenosyl-L-methionine + Fatty-Acids <=> S-Adenosyl-homocysteine + Fatty-Acid-Methyl-Esters (rxn19692, EC 2.1.1.15)
- H2O2 + Fatty-Acids <=> H2O + 2-Or-3-Hydroxy-Fatty-Acids (rxn22169, EC 1.11.2.4)
- 2 NADPH + O2 + Fatty-Acids <=> H2O + 2 NADP + IN-CHAIN-HYDROXY-FATTY-ACID (rxn22512)
- 2 NADPH + O2 + Fatty-Acids <=> H2O + 2 NADP + OMEGA-HYDROXY-FATTY-ACID (rxn23937)
- ATP + ACP + Fatty-Acids <=> PPi + AMP + Saturated-Fatty-Acyl-ACPs (rxn26355, EC 6.2.1.20)
- ATP + CoA + Fatty-Acids <=> PPi + AMP + ACYL-COA + Saturated-Fatty-Acyl-CoA (rxn27677, EC 6.2.1.3)
- ATP + CoA + Fatty-Acids <=> PPi + AMP + Saturated-Fatty-Acyl-CoA (rxn28170, EC 6.2.1.3)
- Fatty-Acids + Acyl-PO4-FAKB <=> Acyl-Phosphates + Fatty-Acid-FAKB (rxn43504)
- ATP + Fatty-Acids <=> ADP + H+ + Acyl-Phosphates (rxn43575)
- ATP + CoA + Fatty-Acids <=> PPi + AMP + H+ + ACYL-COA (rxn44617)
- S-Adenosyl-L-methionine + Fatty-Acids <=> S-Adenosyl-homocysteine + H+ + Fatty acid methyl ester (rxn45464, EC 2.1.1.15)
- Glycine + L-Alanine + H+ + ACP + Fatty-Acids <=> 3 H2O + Acyl-alanylglycinyl-SfmB (rxn45542)
- Fatty-Acids + FakB <=> Fatty-Acid-FAKB (rxn45758)
- 8 NADPH + O2 + L-Alanine + L-Serine + 12 H+ + Malonyl-CoA + L-Asparagine + Albizziin + Fatty-Acids + Polyketide-ACP-Proteins + Hydroxymalonyl-ACP + Aminomalonyl-PCP <=> 9 H2O + 8 NADP + CoA + 2 CO2 + 2 ACP + proto-zwittermicin A-L-alaninyl-[PKS] (rxn45823)
- H2O2 + Fatty-Acids <=> H2O (rxn46014, EC 1.11.2.4)
- O2 + Reduced flavin + Fatty-Acids <=> H2O + Flavin + OMEGA-HYDROXY-FATTY-ACID (rxn46248)
- NADPH + O2 + H+ + Fatty-Acids <=> H2O + NADP + OMEGA-HYDROXY-FATTY-ACID (rxn47109)
- ATP + ACP + Fatty-Acids <=> PPi + AMP + Acyl-[acyl-carrier protein] (rxn47455)
- O2 + Fatty-Acids <=> 2R-HYDROPEROXY-FATTY-ACIDS (rxn59565)